(CHRNA4)3:(CHRNB2)2 acetylcholine receptor signaling pathway gated by Nicotine. (Human)
GO-CAM causal activity model. Organism: Homo sapiens.
Gene products: CHRNA4, CHRNB2

Activities:
1. acetylcholine-gated monoatomic cation-selective channel activity, enabled by acetylcholine-gated channel complex (made of CHRNA4, CHRNB2) [direct assay: PMID 17132685]
   calcium(2+) (located in synaptic cleft) => calcium(2+) (located in presynapse) [PMID 17132685]
   occurs in: presynaptic membrane [PMID 17132685]
   part of: acetylcholine receptor signaling pathway (part of synaptic transmission, cholinergic) [PMID 17132685]
   small-molecule activator (+): nicotine (located in synaptic cleft)
Other statements:
- synaptic cleft